UBE2Z (Homo sapiens): relations recorded in Comparative Toxicogenomics Database
Pathway Commons computed the links between genes from records about chemicals. Many just mean that two genes share a chemical or a treatment in the cited papers.

UBE2Z has its expression controlled by FGF2 [PMID 37664457].
UBE2Z has its state changed by ABCC1 [PMID 12018890, 23052202, 26598702]; AQP9 [PMID 15336539, 16968895, 19100828, 23563754, 25953102, 26598702]; CSF3 [PMID 22940758, 26598702]; SLC2A1 [PMID 17064664, 26598702].
UBE2Z is affected by (-)-epigallocatechin 3-gallate [PMID 22079256]; 2-methylcholine [PMID 21179406]; Arsenic Trioxide [PMID 26598702]; CGP 52608 [PMID 28238834]; N(alpha)-methyl-L-tryptophan [PMID 31054353]; Selenium [PMID 19244175]; Vitamin E [PMID 19244175]; all-trans-retinoic acid [PMID 33167477]; benzo[a]pyrene [PMID 27901495]; benzo[a]pyrene diol epoxide I [PMID 20018196]; beta-naphthoflavone [PMID 32858204]; bisphenol A [PMID 22576693]; butanal [PMID 26079696]; caffeine [PMID 35688186]; copper(II) sulfate [PMID 19549813]; cyclosporin A [PMID 20106945]; diazinon [PMID 22964155]; doxorubicin [PMID 29803840]; ivermectin [PMID 32959892]; mercury dichloride [PMID 27188386]; methylparaben [PMID 31745603]; nickel atom [PMID 25583101]; paracetamol [PMID 21420995, 22230336]; paraoxon [PMID 24413757]; potassium chromate [PMID 22079256].
UBE2Z is affected by valproic acid [PMID 29154799]; vorinostat [PMID 27188386].
UBE2Z is in a complex with RORA.